Pathway figure: Chronic stress model simulated by salbutamol promotes tumorigenesis of gastric cancer cells through B2-AR/ERK/EMT pathway
Paper: Chronic stress model simulated by salbutamol promotes tumorigenesis of gastric cancer cells through β2-AR/ERK/EMT pathway. YanJie Lu, et al. J Cancer. 2022;13(2):401-412. PMC8771504, F6
Possible Homo sapiens genes, matched automatically to the figure's text: CDH1, CDH2, ZEB1

Caption: Schematic representation summarizes the results from the present study. Chronic stress changes the behaviors of anxiety and depression in mice. At the same time, chronic stress causes the changes of HPA axis related hormones in blood and urine. Chronic stress can increase the serum concentrations of catecholamine, epinephrine and urine VMA, a final metabolite of catecholamine, and decrease the serum concentration of dopamine. Salbutamol, a specific agonist of β2-AR, was selected in this study to simulate chronic stress in cells. Salbutamol can recognize and activate β2-AR, which subsequently activate its down-stream target ERK and further promote ERK phosphorylation. Phosphorylation of ERK functioned as a positive regulator of EMT under chronic stress, which subsequently promoted cancer progression of human gastric cancer cells.
